CAMK2G (Homo sapiens): relations recorded in INOH
The pairs below are inferred automatically from reactions and complexes. Any citations are for those, not for the pair itself. Where INOH names a whole class, such as kinases, every member is listed, tested or not.

CAMK2G changes the state of AKT1 [PMID 13678960, 15996891, 16303314]; AKT2 [PMID 13678960, 15996891, 16303314]; AKT3 [PMID 13678960, 15996891, 16303314].
CAMK2G controls phosphorylation of AKT1 [PMID 15996891, 16303314]; AKT2 [PMID 15996891, 16303314]; AKT3 [PMID 15996891, 16303314].